Candidate Homo sapiens genes, from OCR of the figure and alias matching: VIT, LCN2, RPS3

Caption: In OSCC cells, vitamin D promoted LCN2 promoter methylation to inhibit LCN2 protein expression, which reduced LCN2-RPS3 binding and thus reduced RPS3-NF-κB binding. The formation of the NF-κB complex ultimately reduced the activation of NF-κB, increasing the chemotherapeutic sensitivity of the tumour to cisplatin.
Paper: Vitamin D promotes the cisplatin sensitivity of oral squamous cell carcinoma by inhibiting LCN2-modulated NF-κB pathway activation through RPS3. Zixian Huang, et al. Cell Death Dis. 2019 Dec;10(12):936. PMC6901542, F6
Pathway figure: Vitamin D promotes the cisplatin sensitivity of oral squamous cell carcinoma by inhibiting LCN2-modulated NFKB pathway activation through RPS3
